One subsystem of Bordbar2011_TissueSpecific-Myocyte_MetablicNetwork (BioModels MODEL1111070002), a genome-scale metabolic model of Homo sapiens: 8 reactions and 8 genes.

1. aspartate transaminase, mitochondrial
   3-Sulfino-L-alanine + 2-Oxoglutarate → L-Glutamate + 3-Sulfinylpyruvate  (mitochondrion)
   Genes: NM_002080.2

2. non-enzymatic reaction, mitochondrial
   H2O + 3-Sulfinylpyruvate → 2 H+ + Pyruvate + Sulfite  (mitochondrion)

3. cystathionine g-lyase, EC 4.4.1.1
   L-Cystathionine + H2O → 2-Oxobutanoate + L-Cysteine + Ammonium  (cytoplasm)
   Genes: NM_153742.3 or NM_001902.4

4. aspartate transaminase
   2-Oxoglutarate + L-Cysteine ⇌ L-Glutamate + Mercaptopyruvate  (cytoplasm)
   Genes: NM_002079.1

5. 3-mercaptopyruvate sulfurtransferase, EC 2.8.1.2
   Mercaptopyruvate + Sulfite → Pyruvate + Thiosulfate  (cytoplasm)
   Genes: NM_021126.4 or NM_001013436.1 or NM_001013440.1

6. cysteine dioxygenase
   L-Cysteine + O2 → 3-Sulfino-L-alanine  (cytoplasm)
   Genes: NM_001801.2

7. aspartate transaminase
   3-Sulfino-L-alanine + 2-Oxoglutarate → L-Glutamate + 3-Sulfinylpyruvate  (cytoplasm)
   Genes: NM_002079.1

8. non-enzymatic reaction
   H2O + 3-Sulfinylpyruvate → 2 H+ + Pyruvate + Sulfite  (cytoplasm)

Subsystem: Cysteine Metabolism